A glycan

[Properties]
  Mass: 500.3
  Composition: (GlcN)2 (P)2

Name of this glycan: (GlcN)2 (P)2
KEGG glycan G07512

[Cross-references]
  CCSD
  GlyTouCan: G86633LD
  JCGGDB: JCGG-STR028682
